SLC30A7 (solute carrier family 30 (zinc transporter), member 7)
Signalling relations curated in SPIKE. Organism: Homo sapiens.

Interacts with: CD40 (Y2H) [PMID 17145710, 17353931]